MNXR177977: RXNQT-4364.c

Reaction: indol-3-ylmethylisothiocyanate-glutathione (MNXM11862) + H(+) (MNXM1) + 2 H2O (WATER) = 2-Thioxothiazolidine-4-carboxylic acid (MNXM12852) + glycine (MNXM29) + L-glutamate (MNXM741173) + 3-(aminomethyl)indole (MNXM8101)
Mass and charge balanced.
Compounds:
- indol-3-ylmethylisothiocyanate-glutathione (MNXM11862; metacycM:CPDQT-434), C20H24N5O6S2, charge -1, SMILES [NH3+][C@@H](CCC(=O)N[C@@H](CSC(=S)NCC1=CNC2=C1C=CC=C2)C(=O)NCC(=O)[O-])C(=O)[O-]
- H(+) (MNXM1; mnx:PROTON), H, charge 1, SMILES [H+]
- H2O (WATER; mnx:WATER), H2O, charge 0, SMILES [H]O[H]
- 2-Thioxothiazolidine-4-carboxylic acid (MNXM12852; chebi:166452), C4H5NO2S2, charge 0, SMILES O=C(O)C1CSC(=S)N1
- glycine (MNXM29; chebi:57305), C2H5NO2, charge 0, SMILES [NH3+]CC(=O)[O-]
- L-glutamate (MNXM741173; chebi:29985), C5H8NO4, charge -1, SMILES [NH3+][C@@H](CCC(=O)[O-])C(=O)[O-]
- 3-(aminomethyl)indole (MNXM8101; chebi:136514), C9H11N2, charge 1, SMILES [NH3+]CC1=CNC2=CC=CC=C12

The same reaction in each source database:
- ModelSEED rxn27088 (RXNQT-4364.c): 2 H2O + indol-3-ylmethylisothiocyanate-glutathione = L-Glutamate + Glycine + 3-aminomethylindole + 2-thioxo1,3-thiazolidine-4-carboxylate
